# TBCE
Organism: Homo sapiens
Identifier: Q15813
Protein name: Tubulin-specific chaperone E

Regulation collected from pathway and interaction resources:
1. MYC (Myc proto-oncogene protein) activates TBCE [SPIKE; PMID 17093053]
2. Signalling regulators without a cited paper, each acts on TBCE: CDK2 [HPRD, PhosphoSite, iPTMnet, phosphoELM]
3. AR (Androgen receptor) regulates transcription of TBCE [HTRIdb; PMID 20610535]
4. Phosphorylation at Ser495 by CDK2 [HPRD, PhosphoSite, phosphoELM]
5. Binding partners, no direction known: TUBA4A [HPRD, SPIKE; PMID 9265649, 16189514]

Intercellular roles and location: intracellular